IMP4: innate immunity interactions
Curated in InnateDB. Organism: Homo sapiens.

- APP interacts with IMP4 (physical association). protein array, PMID 21832049